Status epilepticus leads to Increased, glutamate
Key event relationship 2782, AOP-Wiki
Upstream event: Status epilepticus
Downstream event: Increased, glutamate

Taxa (evidence): rat (high), guinea pig (moderate)
Life stages: All life stages (high)
Sex: Unspecific (high)

Part of:
- Acetylcholinesterase Inhibition Leading to Neurodegeneration (AOP 281)

Description:
Sustained seizure activity that lasts longer than 5 minutes, or repetitive seizures without regaining consciousness constitute status epilepticus (Lowenstein and Alldredge, 1998). Release of glutamate through this sustained seizure activity follows that of KER 1890: Occurrence, Focal Seizure leading to Increased, glutamate.
For AChE inhibition-induced status epilepticus, there are in total three points that differentiate the key events of focal seizure onset (KE 1623) and status epilepticus in the AChE inhibition-induced model of seizure activity: (i) Focal seizures are localized seizures that have not spread/undergone secondary generalization (Kandel et al., 2013). (ii) Status epilepticus has specifically defined requirements that must be met for a subject to be considered to be in status epilepticus, those being that the seizure(s) must have lasted for at least 5 minutes or there are repetitive seizures occurring without the subject regaining function and consciousness (Lowenstein and Alldredge, 1998). The transition between focal seizure activity and generalized status epilepticus occurs somewhere between 5 and 40 minutes after seizure onset (McDonough and Shih, 1997) (iii) The treatment options available for attenuating seizure activity induced by AChE inhibition are best when the seizures initially begin as a focal seizure and reduced when the subject has been in the state of status epilepticus for a prolonged period of time. Specifically, in the early phases of the pathology after exposure to the AChE inhibitor, a cholinergic phase is present, and effective treatment options include both regular anti-seizure treatment and anticholinergic therapy to prevent the seizures from continuing, whereas in the later phase of the pathology, where the seizure activity is now glutamatergically driven, anticholinergic therapy is no longer effective, and the seizure activity can only be effectively treated with the usual therapies (McDonough and Shih, 1997).

Evidence collection:
Evidence was collected in multiple ways: literature searches of external databases, review of related KEs and KERS in the AOPWiki, and consultation with experts. Extensive literature searches were conducted in Scopus, Pubmed, and Google Scholar using keywords applicable to each KE, with an initial focus on zebrafish data to then focusing on rat data. Related KEs and KERs in the AOPWiki were also reviewed for relevant evidence and their sources. The “snowball method” was used to find additional articles, i.e., relevant citations within an article were obtained if they provided additional evidence. EndNote reference managing software was used to store results from the literature searches and when possible, a pdf of the manuscript was attached to each record. Papers were reviewed and categorized by whether they contained data to support one or more parts of the AOP. An Excel spreadsheet was used to record reviewed papers and any information worth noting.

Weight of evidence:
Increases in glutamate release have been shown to occur after the onset of seizure activity (Lallement et al., 1992). See Table 1 in KER 1890: Occurrence, Focal Seizure leading to Increased, glutamate for experiments that measure both seizure activity via electroencephalogram (EEG), and extracellular glutamate during seizure activity.

Biological plausibility:
See KER 1890: Occurrence, Focal Seizure leading to Increased, glutamate.

Empirical evidence:
See KER 1890: Occurrence, Focal Seizure leading to Increased, glutamate.

Uncertainties and inconsistencies:
See the KER Occurrence, Focal Seizure leading to Increased, glutamate. Additionally, for organophosphate-induced status epilepticus, it is uncertain when the shift from cholinergic driven processes change to glutamatergic processes. There is a transitional phase where modulation gradually is transferred from cholinergic to noncholinergic mechanisms (McDonough and Shih, 1997).

Quantitative understanding:
The papers in Table 1 from the Quantitative Understanding section of KER 1890, Occurrence, Focal Seizure leading to Increased, glutamate present electroencephalogram (EEG) data from timepoint 0 and onward after local injection of seizure-inducing compounds. The full spectrum of the EEG is not published, and one would need to contact the author as needed. No additional data found specific to status epilepticus and the release of glutamate.

Taxonomic applicability:
See KER 1890: Occurrence, Focal Seizure leading to Increased, glutamate.

References:
Kandel, E., Schwartz, J., Jessell, T., Siegelbaum, S. & Hudspeth, A. J. 2013. Seizures and Epilepsy. Principles of Neural Science, Fifth Edition. Blacklick, United States: McGraw-Hill Publishing.
Lallement, G., Denoyer, M., Collet, A., Pernot-Marino, I., Baubichon, D., Monmaur, P. & Blanchet, G. 1992. Changes in hippocampal acetylcholine and glutamate extracellular levels during soman-induced seizures: Influence of septal cholinoceptive cells. Neuroscience Letters, 139, 104-107. DOI: 10.1016/0304-3940(92)90868-8.
Lowenstein, D. H. & Alldredge, B. K. 1998. Status Epilepticus. New England Journal of Medicine, 338, 970-976. DOI: 10.1056/nejm199804023381407.
McDonough, J. H., Jr. & Shih, T. M. 1997. Neuropharmacological mechanisms of nerve agent-induced seizure and neuropathology. Neurosci Biobehav Rev, 21, 559-79. DOI: 10.1016/s0149-7634(96)00050-4.